Regulator: GDNF
Type: protein
Organism: Homo sapiens
Identifier: P39905
Protein name: Glial cell line-derived neurotrophic factor

Targets:
1. GDNF up-regulates the activity of GCH1 (indirect). PMID 12358777
2. GDNF up-regulates Neural_tissue_regeneration (phenotype) (indirect). PMID 15212950
3. GDNF up-regulates GFRA1 by binding. PMID 9182803
4. GDNF up-regulates GFRA2 by binding. PMID 9192898
5. GDNF up-regulates the activity of NCAM1 by binding. PMID 15212950
6. GDNF up-regulates RET by binding. PMID 9182803
7. GDNF increases the expression of ALCAM by transcriptional regulation (indirect). PMID 15212950
8. GDNF increases the expression of BIN1 by transcriptional regulation (indirect). PMID 15212950
9. GDNF increases the expression of CLU by transcriptional regulation (indirect). PMID 15212950
10. GDNF increases the expression of FST by transcriptional regulation (indirect). PMID 15212950
11. GDNF increases the expression of ID1 by transcriptional regulation (indirect). PMID 15212950
12. GDNF increases the expression of ID2 by transcriptional regulation (indirect). PMID 15212950
13. GDNF increases the expression of ID3 by transcriptional regulation (indirect). PMID 15212950
14. GDNF increases the expression of LAMA3 by transcriptional regulation (indirect). PMID 15212950
15. GDNF increases the expression of MAP1LC3B by transcriptional regulation (indirect). PMID 15212950
16. GDNF increases the expression of NRG1 by transcriptional regulation (indirect). PMID 15212950
17. GDNF increases the expression of NRN1 by transcriptional regulation (indirect). PMID 15212950
18. GDNF increases the expression of PDPK1 by transcriptional regulation (indirect). PMID 15212950
19. GDNF increases the expression of PTK2 by transcriptional regulation (indirect). PMID 15212950
20. GDNF increases the expression of RHOQ by transcriptional regulation (indirect). PMID 15212950
21. GDNF represses the expression of DCX by transcriptional regulation (indirect). PMID 15212950
22. GDNF represses the expression of DNM2 by transcriptional regulation (indirect). PMID 15212950
23. GDNF represses the expression of PAFAH1B1 by transcriptional regulation (indirect). PMID 15212950
24. GDNF represses the expression of TUBA1A by transcriptional regulation (indirect). PMID 15212950